Organism: Pseudomonas aeruginosa PAO1
Location: Cytoplasmic
General function: metabolic process, oxidation-reduction process
Specific function: oxidoreductase activity

## Gene Ontology
Function: oxidoreductase activity
Process: metabolic process; oxidation-reduction process

Protein: hydrogen cyanide synthase HcnB (hcnB, PA2194)